Peptidoglycan biosynthesis in Enterococcus hirae (strain ATCC 9790 / DSM 20160 / JCM 8729 / LMG 6399 / NBRC 3181 / NCIMB 6459 / NCDO 1258 / NCTC 12367 / WDCM 00089 / R)

Class: Cell wall biogenesis

Member: D-alanine--D-alanine ligase, gene ddl (EHR_03915), UniProt Q47827, EC 6.3.2.4
  2 D-alanine + ATP = D-alanyl-D-alanine + ADP + phosphate + H(+) [RHEA:11224]
  Cofactors: Mg(2+), Mn(2+)
  Location: Cytoplasm
  Function: Cell wall formation.
  Evidence for the pathway: by sequence model
